Pathway: L-lysine biosynthesis via DAP pathway
Organism: Rothia mucilaginosa (strain DY-18) (Stomatococcus mucilaginosus)

Class: Amino-acid biosynthesis

Sub-pathway: LL-2,6-diaminopimelate from (S)-tetrahydrodipicolinate (succinylase route)
Step 1 of 3: 2,3,4,5-tetrahydropyridine-2,6-dicarboxylate N-succinyltransferase, gene dapD (RMDY18_06050), UniProt D2NS11, EC 2.3.1.117
  (S)-2,3,4,5-tetrahydrodipicolinate + succinyl-CoA + H2O = (S)-2-succinylamino-6-oxoheptanedioate + CoA [RHEA:17325]
  Location: Cytoplasm
  Evidence for the pathway: by sequence model
